N,N-diethyl 4-phenylenediamine
Homo sapiens, Comparative Toxicogenomics Database, MeSH C013935

Interactions in context:
- NAV2 gene SNP affects the susceptibility to N,N-diethyl 4-phenylenediamine (PMID 25622337)
